Target: SURF1
Organism: Homo sapiens
Identifier: Q15526
Protein name: Surfeit locus protein 1

Regulation collected from pathway and interaction resources:
YY1 (Transcriptional repressor protein YY1) induces transcription of SURF1 [ExTRI, GEREDB, NTNU.Curated, SIGNOR, TRRUST, DoRothEA confidence D; PMID 10858544, 7607503, 8034020, 9278494]
FOXP3 (Forkhead box protein P3) regulates transcription of SURF1 [HTRIdb; PMID 20554955]
MYC (Myc proto-oncogene protein) induces transcription of SURF1 [ExTRI, NTNU.Curated, SIGNOR, TRRUST, DoRothEA confidence D; PMID 10858544]
Transcription factors without a cited paper, each regulates transcription of SURF1: ETS1 [PAZAR, RegNetwork, TRED, DoRothEA confidence A]

Intercellular roles and location: intracellular, transmembrane, transmembrane predicted